MNXR115025: Branched-chain acyl-CoA dehydrogenase

Reaction: (2E)-2-methylbut-2-enoyl-CoA + a reduced two electron carrier = (2S)-2-methylbutanoyl-CoA + Acceptor
Not balanced or not checked.
Compounds:
- (2E)-2-methylbut-2-enoyl-CoA (MNXM1364002; chebi:57337), C26H38N7O17P3S, charge -4, SMILES C/C=C(\C)C(=O)SCCNC(=O)CCNC(=O)[C@H](O)C(C)(C)COP(=O)([O-])OP(=O)([O-])OC[C@H]1O[C@@H](N2C=NC3=C2N=CN=C3N)[C@H](O)[C@@H]1OP(=O)([O-])[O-]
- a reduced two electron carrier (MNXM36; metacycM:Donor-H2), H4*, charge 0, SMILES [H][*]([H])([H])[H]
- (2S)-2-methylbutanoyl-CoA (MNXM1364163; chebi:88166), C26H40N7O17P3S, charge -4, SMILES CC[C@H](C)C(=O)SCCNC(=O)CCNC(=O)[C@H](O)C(C)(C)COP(=O)([O-])OP(=O)([O-])OC[C@H]1O[C@@H](N2C=NC3=C2N=CN=C3N)[C@H](O)[C@@H]1OP(=O)([O-])[O-]
- Acceptor (MNXM8975; keggC:C00028)
EC numbers: 1.3.99.12 (Transferred entry: 1.3.8.5)

The same reaction in each source database:
- ModelSEED rxn46716 (Branched-chain acyl-CoA dehydrogenase): 2-Methylbutyryl-CoA + Acceptor = Tiglyl-CoA + Donor-H2
